MUC4
Type: protein
Organism: Homo sapiens
Identifier: Q99102
Protein name: Mucin-4

Curated causal relations that act on it:
CREB1 (Cyclic AMP-responsive element-binding protein 1) increases the expression of MUC4 by transcriptional regulation (indirect).
  Evidence (PMID 19757157; Homo sapiens, BxPC-3 cell): Through promoter screening, overexpressing methods and luciferase reporter studies, we found that transcription factors CREB, Ets-1, Elk-1 and STAT1 can positively regulate MUC4 expression at the promoter and mRNA level.

E2F1 (Transcription factor E2F1) increases the expression of MUC4 by transcriptional regulation (indirect).
  Evidence (PMID 22537161; Homo sapiens, pancreatic cancer cell): Nicotine, IFN-γ and retinoic acid mediated induction of MUC4 in pancreatic cancer requires E2F1 and STAT-1 transcription factors and utilize different signaling cascades

ELK1 (ETS domain-containing protein Elk-1) increases the expression of MUC4 by transcriptional regulation.
  Evidence (PMID 19757157; Homo sapiens, BxPC-3 cell): Through promoter screening, overexpressing methods and luciferase reporter studies, we found that transcription factors CREB, Ets-1, Elk-1 and STAT1 can positively regulate MUC4 expression at the promoter and mRNA level.

ETS1 (Protein C-ets-1) increases the expression of MUC4 by transcriptional regulation.
  Evidence (PMID 19757157; Homo sapiens, BxPC-3 cell): Through promoter screening, overexpressing methods and luciferase reporter studies, we found that transcription factors CREB, Ets-1, Elk-1 and STAT1 can positively regulate MUC4 expression at the promoter and mRNA level.

STAT1 (Signal transducer and activator of transcription 1-alpha/beta) increases the expression of MUC4 by transcriptional regulation.
  Evidence (PMID 19757157; Homo sapiens, BxPC-3 cell): Through promoter screening, overexpressing methods and luciferase reporter studies, we found that transcription factors CREB, Ets-1, Elk-1 and STAT1 can positively regulate MUC4 expression at the promoter and mRNA level.